# Angpt4
Organism: Mus musculus
Protein name: Angiopoietin-4

Receptors in cell-cell communication lists:
1. Tek (Angiopoietin-1 receptor): listed by Baccin 2020, Cain 2020, CellTalkDB, ConnectomeDB2025, Ding 2016, LIANA mouse consensus, NicheNet v1, Skelly 2018, Yuzwa 2016; inferred from the human pair; secreted ligand; curators' verdict: correct; PMID 10051567, 15284220
2. Tie1 (Tyrosine-protein kinase receptor Tie-1): listed by Cain 2020, ConnectomeDB2025, Ding 2016, LIANA mouse consensus, NicheNet v1, OmniPath ligrecextra, Skelly 2018; inferred from the human pair; predicted; stimulation; PMID 10051567, 15851516, 23331499
3. B1AWS8: listed by OmniPath ligrecextra; stimulation; PMID 20708158, 10051567, 15284220, 21071413, 23331499, 9723709, 18988627